# Ubiquitin carboxyl-terminal hydrolase 11 (gene USP11, UniProt P51784, HMDBP11553); also called Deubiquitinating enzyme 11, Ubiquitin thiolesterase 11, Ubiquitin-specific-processing protease 11

Organism: Homo sapiens
Type: enzyme
EC: 3.4.19.12
Location: Nucleus; Cytoplasm
General function: Involved in ubiquitin thiolesterase activity
Specific function: Protease that can remove conjugated ubiquitin from target proteins and polyubiquitin chains. Inhibits the degradation of target proteins by the proteasome. Plays a role in the regulation of pathways leading to NF-kappa-B activation. Plays a role in the regulation of DNA repair after double-stranded DNA breaks
Domains: UCH (PF00443), DUF1055 (PF06337)

## Associated metabolites
Water

## Gene Ontology
Function: ubiquitin thiolesterase activity; thiolester hydrolase activity; hydrolase activity; hydrolase activity, acting on ester bonds; catalytic activity
Process: macromolecule catabolic process; ubiquitin-dependent protein catabolic process; modification-dependent protein catabolic process; modification-dependent macromolecule catabolic process; cellular macromolecule catabolic process; catabolic process; metabolic process

## References
PMID 15489334, PMID 19608861, PMID 18669648, PMID 15772651, PMID 12084015, PMID 8845848, PMID 15314155, PMID 17897950, PMID 18408009, PMID 19874889, PMID 20233726